Automatic matches of the figure's words to Homo sapiens gene names (unchecked): SHH, SOD2, PTHLH, ARF1, FADS1, CDHR5, IGFBP2, CALM2, GKN1, MUC5AC, TFF1, FOXQ1, TFF2, PGC, MUC6, EGF

Caption: Self-renewal and differentiation of gastric stem cells. Gastric stem cells have the capacity to self-renew and to differentiate into various kinds of daughter cells, including surface mucous cells, mucous neck cells, chief cells, and parietal cells. Critical signaling pathways for each differentiation route are indicated in blue. Characteristic genes for each of the differentiated cells are indicated in orange. Arf1, ADP-ribosylation factor 1; BMP, bone morphogenetic protein; Calm2, calmodulin 2; Cdhr5, cadherin-related family member5; EGF, epidermal growth factor; Fads1, fatty acid desaturase 1; FoxQ1, forkhead box Q1; Gif, gastric intrinsic factor; Gkn1, gastrokine-1; Ihh, Indian hedgehog; Igfbp2, insulin-like growth factor binding protein 2; Mist1, basic helix-loop-helix transcription factor; Muc5AC, mucin 5AC; Muc6, mucin 6; Notch, Notch signaling pathway; Pgc, pepsinogen C; Pthlh, parathyroid hormone-like hormone; RA, retinoic acid; Shh, sonic hedgehog; Sod2, superoxide dismutase 2; Tff1, trefoil factor family 1; Tff2, trefoil factor family 2; Wnt, Wnt signaling pathway.
Paper: Gastric stem cells and gastric cancer stem cells. Myoung-Eun Han, et al. Anat Cell Biol. 2013 Mar;46(1):8-18. PMC3615616, F1
Pathway figure: Self-renewal and differentiation of gastric stem cells
